Curated chemical-gene interactions, Comparative Toxicogenomics Database
Organism: Homo sapiens

Interactions in context:
- CYP2C19 protein results in increased abundance of the compound (PMID 24350712)
- [CYP2C19 protein results in increased hydroxylation of Thalidomide] which results in increased chemical synthesis of the compound (PMID 20443640)
- [CYP2C19 protein results in increased oxidation of Thalidomide] which results in increased abundance of the compound (PMID 24350712)

Compound: 5'-hydroxythalidomide (MeSH C452282)
